Shikonin
Type: chemical
Organism: Homo sapiens
Identifier: CHEBI:81068

Targets:
Shikonin (chemical) down-regulates the activity of PK (protein family) by chemical inhibition. PMID 21516121
Shikonin (chemical) down-regulates the activity of PKM by chemical inhibition. PMID 21516121